Curated chemical-gene interactions, Comparative Toxicogenomics Database
Organism: Mus musculus

Effects on cell and tissue processes:
- [2-sulfoxymethylfuran results in increased DNA modification] which results in increased chemical synthesis of the compound, in Blood (PMID 29908303)

Compound: N(2)-furfuryl-deoxyguanosine (MeSH C000608473)
